DNA helix distortion
Signalling relations curated in SPIKE. Organism: Homo sapiens.
Distortion engendered by bulky adducts.

Upstream: Damaged DNA bases activates (+) DNA helix distortion [Auclair 2009, PMID 19440044]
Upstream: PD activates (+) DNA helix distortion [Auclair 2009, PMID 19440044]
Upstream: DDB2 activates (+) the regulation of DDB1-2 (XPE) by DNA helix distortion by physical interaction, acting on DNA helix distortion [Alekseev 2008, PMID 18936169]
Upstream: TCEA2 inhibits (-) the regulation of Transcription arrest by DNA helix distortion by dephosphorylation, acting on DNA helix distortion. transcription elongation factor TFIIS (SII) enabled RNAPII to bypass 8-oxoG [Kuraoka 2007, PMID 17374514]
Downstream: DNA helix distortion activates (+) ERCC8 by physical interaction [Auclair 2009, PMID 19440044]
Downstream: DNA helix distortion activates (+) Transcription arrest [Auclair 2009, PMID 19440044]
Downstream: DNA helix distortion activates (+) DDB1-2 (XPE) by physical interaction, acting on DDB1 [Auclair 2009, PMID 19440044]
Downstream: DNA helix distortion activates (+) XPC-HRAD23B by dephosphorylation, acting on XPC [Auclair 2009, PMID 19440044]
Downstream: DNA helix distortion inhibits (-) RNA polymerase II, acting on POLR2L [Auclair 2009, PMID 19440044]
Interacts with: Damage processing [PMID 19440044]